Regulon: RHA1 regulon
Organism: Candida albicans SC5314
Source: YEASTRACT+
Targets: 352 genes: 0 with DNA binding evidence, 352 with expression evidence, 0 with both
Sign: positive means that the factor raises the gene's expression
Systematic name: C2_09460C_A
Product: uncharacterized protein

RNA-seq - wt vs TF overexpression (indirect evidence; PMID 34849863). Strain SC5314. Condition: YPD 30.C. Genes positively regulated (14):
C2_09880C_A, C4_07040W_A, C5_03430W_A, CR_01630C_A, CSP2, DUR35, FAV1, FGR23, GIT4, IFF11, PDC12, RAS2, SOD3, CR_01860W_A

RNA-seq analysis - TF Over-expression vs WT (indirect evidence; PMID 34849863). Strain SC5314. Condition: Grown in YPD at 30 ºC in a shaking incubator. Dilution of WT and mutant strains in YPD to OD600 of 0.1 and inoculation to reach OD600 of 0.8-1. Transcription factor gene overexpression. Genes positively regulated (233):
AAF1, AAH1, ABP1, ADE1, ADH2, AHR1, AIP2, ALS1, ALS2, ALS3, ALS4, AMS1, APR1, ARG1, ARG11, ARG3, ARG4, ARG5,6, ARG8, ARO3, ARO8, ARO9, ASM3, BAT21, BAT22,
BCR1, BIO32, BMT1, BMT3, BRG1, BUL1, C1_00210C_A, C1_01930W_A, C1_02970W_A, C1_05920W_A, C1_05990C_A, C1_06340W_A, C1_08900W_A, C1_09430W_A, C1_13100W_A, C1_14320C_A, RPN11, C2_00390C_A, BNA32, BNA31, C2_03360W_A, C2_05770W_A, C2_06570C_A, C2_06630C_A, C2_06890C_A,
C2_07140W_A, C2_08910C_A, C2_08920W_A, RHA1, C2_09870W_A, C3_00360W_A, C3_01180C_A, C3_01800C_A, C3_01940C_A, C3_03690W_A, C3_05990C_A, C3_07170C_A, C4_01800W_A, C4_02340W_A, C4_04380C_A, C4_05730W_A, C4_05900C_A, C4_06210C_A, C5_01070C_A, PRE4, C5_03150W_A, C5_03650C_A, C5_03740W_A, C5_03930C_A, C6_02450W_A,
C6_02560W_A, C6_03320W_A, C7_00240W_A, C7_00430W_A, C7_01380W_A, C7_01390W_A, C7_01510W_A, C7_01680C_A, C7_02140W_A, C7_03480W_A, C7_03860W_A, CAN2, CAN3, CDC19, CEK1, CFL1, CFL2, CHK1, CHS8, CIP1, CPA1, CPA2, CR_00290W_A, CR_00910W_A, CR_01780W_A,
CR_02430C_A, CR_04500C_A, CR_04870C_A, CR_06790C_A, CR_07080W_A, CR_07740W_A, CR_08000C_A, CR_09010C_A, CR_09440C_A, CR_09530C_A, GNP2, CR_10640W_A, CSH1, CTR1, CUP1, DBP2, DCK1, DDR48, DEF1, DIM1, DLD2, ECE1, ECM4, ECM42, ESS1,
EXG2, FAD2, FAD3, FTR2, GAC2, GAP2, GAP4, GDB1, GLC3, GLO1, GLX3, GPD2, GPM1, GPX2, GRP2, GST2, HGC1, HGT1, HIS1, HIS5, HMX1, HOM2, HOM6, HSP70, HWP1,
HYR1, IDP1, IFG3, IHD1, ILV1, ITS1, ITS2, KRE1, LAP41, LEU42, LYS1, LYS12, LYS143, LYS22, LYS9, MAL31, MEA1, MET15, MET3, MKK2, MNN1, MNN12, MNN14, MNN15, MNN22,
MNN24, MNT1, MSN4, MUM2, NPL3, NUP, OPT4, PGA10, PGA13, PGI1, PGK1, PGM2, PHO84, PIN3, PLB1, POT1-2, PRD1, PRE10, PSA2, PTP3, PUP2, RAS1, RBT1, RCT1, RDN25,
RDN58, RFX2, RIB3, RIB4, ROB1, RPT1, SBP1, SEO1, SER33, SFL2, SHE3, SIS1, SIT1, SNO1, SNZ1, SOF1, SOL3, TAR1, TCC1, TEC1, TPI1, UBI4, UME6, URA1, WOR2,
WOR3, WOR4, XYL2, YHB5, YIM1, YOX1, ZCF27, ZCF4

RNA-seq analysis - TF Over-expression vs WT (indirect evidence; PMID 34849863). Strain SC5314. Condition: Grown in YPD at 30 ºC in a shaking incubator. Dilution of WT and mutant strains in YPD to OD600 of 0.1 and inoculation to reach OD600 of 0.8-1. Transcription factor gene overexpression. Genes negatively regulated (105):
ACO1, ADAEC, ALD5, BMT4, C1_04590W_A, C1_04970W_A, C1_05160C_A, C1_05720W_A, C1_07690C_A, C1_08610C_A, C1_09210C_A, C1_10360C_A, C1_10840C_A, C1_11320C_A, C1_13130C_A, C2_01740C_A, C2_05710C_A, C2_10070W_A, C3_02630C_A, C3_04150W_A, C3_05320W_A, C3_07280C_A, C4_01300W_A, C4_03960W_A, C4_05360C_A,
C5_00390C_A, C5_03440W_A, C5_03510C_A, C6_01360W_A, C6_01780C_A, C6_03370W_A, C7_00310C_A, CAR1, CAR2, CAT2, CCN1, CFL4, CHA1, CHT2, CLN3, COI1, COX7, COX9, CR_00310C_A, BIO3, VHT1, CR_03470W_A, CR_04820W_A, CR_07830C_A, CR_07840C_A,
CUP9, FAA21, FCA1, FCR1, FET31, FET99, FMA1, FOX2, FTR1, GDH2, GLY1, HAP41, HGT10, HGT8, BIO5, HOS3, LEU1, MAE1, MET18, MET28, MIG1, MLS1, NRG1, PGA6, PGA62,
PIR1, PLC1, PMA1, PTC8, PTR22, PYC2, QCR7, RHD3, RPL30, RPL40B, RPL42, RPM2, RPS20, RPS27, RRNL, SAM51, SDS24, SHA3, SIM1, SMD2, SPC98, STP4, SUT1, TOM22, TPO3,
TYE7, YWP1, ZCF1, ZCF3, ZSF1
